Pathway figure: Histone post-translational modification and the DNA damage response
Paper: Histone post-translational modification and the DNA damage response. Haoyun Song, et al. Genes Dis. 2023 Jul;10(4):1429-1444. PMC10310986, F6

Caption: Schematic of a site-specific novel modification in the DNA damage response (DDR). (A) Histone novel modification sites involved in the DDR are shown. (B) Upon DNA damage, histone PTMs trigger ATM activation or homologous recombination (HR) pathway, initiating DNA damage response. In addition, some histone modification could perform chromatin regulation.
